Possible Homo sapiens genes, matched automatically to the figure's text: APAF1, ABCF1, MIR195, WEE1, DUSP2, ZEB1, E2F3, RAD18, PC, NDUFA13, GC, TYMS, SOCS1, SOCS3, PDCD4, PTEN, RB1, PCDH20, DUSP6, MIR143, BIRC5, BTG1, DPYD, FOXM1, MIR761, PTN, VIM, FZD7, MIR27A, KEAP1, EIF4E, HOXA13, ING4, TGFBR2, CMPK1, ID1, DKK2, ZBTB7A

Caption: MiRNAs that regulate 5-FU resistance in GI cancers. 5-FU: 5-fluorouracil; GI: gastrointestinal; miRNAs: microRNAs; CRC: colorectal cancer; PC: pancreatic cancer; HCC: hepatocellular carcinoma; GC: gastric cancer; EC: esophageal cancer; CCA: cholangiocarcinoma; BIM: Bcl-2-interacting mediator of cell death; CHK1: checkpoint kinase 1; WEE1: WEE1 G2 checkpoint kinase; HIF-1α: hypoxia-inducible factor-1α; MST1: macrophage stimulating 1; PDCD4: programmed cell death factor 4; PTEN: phosphatase and tensin homolog; PCDH20: protocadherin 20; KEAP1: Kelch-like ECH-associated protein 1; ING4: Inhibitor of growth family member 4; DKK2: dickkopf WNT signaling pathway inhibitor 2; DUSP2: dual specificity phosphatase 2; SOCS1: suppressor of cytokine signaling 1; SOCS3: suppressor of cytokine signaling 3; RB1: RB corepressor 1; DUSP6: dual-specificity phosphatase 6; CMPK1: cytidine/uridine monophosphate kinase 1; TYMS: thymidylate synthase; DPYD: dihydropyrimidine dehydrogenase; ZEB1: zinc finger E-box binding homeobox 1; E2F3: E2F transcription factor 3; Bcl-2: B-cell lymphoma-2; XIAP: X-linked inhibitors of apoptosis; BTG1: B-cell translocation gene 1; PTN: pleiotrophin; FZD7: Frizzled homolog protein 7; EIF4E: eukaryotic translation initiation factor 4E; HOXA13: Homeobox A13; Id-1: inhibitor of DNA binding 1; RAD18: RAD18 E3 ubiquitin protein ligase; PKM2: pyruvate kinase M2; FOXMI: Forkhead Box M1; VIM: vimentin; Mcl-1: MCL1 apoptosis regulator; HK II: Hexokinase II; TGFBR2: transforming growth factor beta receptor 2; ZBTB7A: zinc finger and BTB domain containing 7A
Paper: Regulatory role of non-coding RNAs in 5-Fluorouracil resistance in gastrointestinal cancers. Heng Zhang, et al. Cancer Drug Resist. 2025;8(NA). PMC11810461, F1
Pathway figure: MiRNAs that regulate 5-FU resistance in GI cancers
